TTP-AGO4 complex
Homo sapiens, CORUM

In analogy to the TTP-AGO2 complex the TTP-AGO4 complex is presumably involved in the miRNA-mediated degradation of RNAs containing AU-rich elements (AREs).

Functions: mRNA catabolic process; mRNA destabilization
Purification: coimmunoprecipitation
Reference: PMID 15766526

Subunits (2):
- AGO4 (argonaute RISC component 4): Protein argonaute-4
- ZFP36 (ZFP36 zinc finger CCCH-type): mRNA decay activator protein ZFP36
